# Glutathione synthetase (GSH2, YOL049W, UniProt Q08220); also called GSH synthetase, GSH-S, Glutathione synthase

Organism: Saccharomyces cerevisiae S288C
EC: 6.3.2.3
General function: Involved in ATP binding
Specific function: ATP + gamma-L-glutamyl-L-cysteine + glycine = ADP + phosphate + glutathione

## Reactions
Gamma-Glutamylcysteine + Glycine + Adenosine triphosphate => ADP + phosphate + hydron + Glutathione
Adenosine triphosphate + Glycine + Gamma-Glutamylcysteine => phosphate + Glutathione + hydron + ADP

## Pathways
Glutathione metabolism (PW002395); Glutathione metabolism (ec00480)

## Metabolites
Glycine; Adenosine triphosphate; Glutathione; Gamma-Glutamylcysteine; hydron; phosphate; ADP

## Gene Ontology
Function: ligase activity, forming carbon-nitrogen bonds; binding; nucleoside binding; purine nucleoside binding; adenyl nucleotide binding; adenyl ribonucleotide binding; ATP binding; acid-amino acid ligase activity; glutathione synthase activity; catalytic activity; ligase activity
Process: cellular metabolic process; peptide metabolic process; glutathione metabolic process; glutathione biosynthetic process; metabolic process

## References
PMID 9512666, PMID 9169874, PMID 17322287, PMID 14562106, PMID 18407956, PMID 12467574